TPMT (Homo sapiens): relations recorded in PathBank
The pairs below are inferred automatically from reactions and complexes. Any citations are for those, not for the pair itself.

TPMT catalyses a step that follows the step catalysed by GAMT; GNMT; MAT2A [PMID 657528, 2585022, 2758725, 4304985, 7682415, 8316220 and 18 more]; MAT2B [PMID 657528, 2585022, 2758725, 4304985, 7682415, 8316220 and 18 more].
TPMT catalyses a step that precedes the step catalysed by AHCY [PMID 657528, 2585022, 2758725, 4304985, 7682415, 8316220 and 15 more]; GAMT; GNMT.